Organism: Homo sapiens
Source: CORUM
Cell line: Primary lymphatic endothelial cells, VEGFC-stimulated
Purification: anti bait coimmunoprecipitation
Reference: PMID 12881528

Subunits (2):
- KDR (kinase insert domain receptor): Vascular endothelial growth factor receptor 2
- FLT4 (fms related receptor tyrosine kinase 4): Vascular endothelial growth factor receptor 3

Complex: FLT4-KDR receptor complex
VEGF-C stimulation of lymphatic endothelial cells induced not only the formation of the active VEGFR3 receptor homodimer, but also the formation of active heterodimeric VEGFR-3-VEGFR-2 receptor complexes. (PMID: 12881528). Heterodimerization was associated with enhanced VEGFR-3 phosphorylation and subsequent cellular responses indicating that VEGFR-3 (FLT4) needs to be associated to VEGFR-2 (KDR) to induce ligand-dependent cellular responses (PMID: 15474514).
Synonyms: VEGFR2-VEGFR3 complex
Functions: angiogenesis; lymphangiogenesis; cell surface receptor protein tyrosine kinase signaling pathway; vascular endothelial growth factor signaling pathway; vascular endothelial growth factor receptor signaling pathway
Drugs: The tyrosine kinase inhibitor axitinib is a selective inhibitor of VEGFR-1 (FLT1), -2 (KDR) and -3 (FLT4). Binding of axitinib to the kinase domain of VEGF receptors stabilizes an inactive conformation of the kinase, thus inhibiting signal transduction by VEGF (PMID: 19876699). Regorafenib (BAY 73-4506) inhibits VEGFR2 and VEGFR3 autophosphorylation in serum-deprived HuVECs and HuLECs following stimulation with VEGF-A or VEGF-C (PMID: 27734608; 24347491). The VEGFR- tyrosine kinase inhibitor CEP-5214 inhibits VEGFR-3 (FLT4) phosphorylation but does not modify the ligand-dependent heterodimerization (PMID: 15474514).
